Caption: Mutated GBA1 (mt) may induce cellular dysfunction through perturbing multiple cellular pathways including ER stress, cytosolic calcium release from the ER, or disrupting lysosomal function. Expression of the mt GBA1 itself or the accumulation of its substrate, GluCer, may cause disruptions in the autophagic-lysosomal system at many steps of the clearance process including substrate engulfment (as indicated by accumulation of ubiquitinated (Ub) and p62 inclusions), disrupted mitophagy leading to reactive oxygen species (ROS), or blocked autophagic lysosomal function. A-syn, once accumulated in pathogenic conformations of oligomers or fibrils, can further amplify dysfunctional cellular clearance through impeding the ER-Golgi trafficking of hydrolases such as wild-type (WT) GBA1 into lysosomes, or interfering directly with the autophagic delivery system. GBA1 mutations likely combine with other cellular perturbations including oxidation or a-syn aggregation, leading to neurotoxicity. Red text indicates possible pathogenic functions induced by GBA1 mutations. ER, endoplasmic reticulum; GluCer, glucosylceramide.
Paper: Dysregulation of the autophagic-lysosomal pathway in Gaucher and Parkinson’s disease. Caleb Pitcairn, et al. Neurobiol Dis. ;122:72-82. PMC6138580, F1
Pathway figure: Dysregulation of the autophagic-lysosomal pathway in Gaucher and Parkinson’s disease
